MNXR99645: Ferredoxin cytochrome c reductase ( 2 protons)

Reaction: 2 PMF [side 1] + Ferredoxin (oxidized form 4:2) [side 2] + 2 Perimplasmic cytochromes c type reduced 1 [side 1] = 2 PMF [side 2] + Ferredoxin (reduced form 4:2) [side 2] + 2 Periplasmic cytochromes c type oxidized 1 [side 1]
Not balanced or not checked. Transport between compartments.

The same reaction in each source database:
- BiGG FRDPPCR2 (Ferredoxin cytochrome c reductase ( 2 protons)): 2 H+ [cytosol] + Ferredoxin (reduced form 4:2) [cytosol] + 2 Periplasmic cytochromes c type oxidized 1 [periplasm] = 2 H+ [periplasm] + Ferredoxin (oxidized form 4:2) [cytosol] + 2 Perimplasmic cytochromes c type reduced 1 [periplasm]
